SBML model, repository arakkkkk/testrepo: Sivakumar2011 - Notch Signaling Pathway (part 2 of 5)

Organism: Mammalia
Publication: PMID 21978399
Annotated as: GO:0007219

Sivakumar2011 - Notch Signaling Pathway
Notch is a transmembrane receptor that mediates local cell-cell communication and coordinates a signaling cascade. It plays a key role in modulating cell fate decisions throughout the development of invertebrate and vertebrate species and the misregulation leads to a number of human diseases.
References:
Notch signaling: from the outside in.
Notch signaling in hematopoiesis and early lymphocyte development.
An overview of the Notch signalling pathway.
Notch and cancer: best to avoid the ups and downs.
Notch signaling: control of cell communication and cell fate.
This model is described in the article:
A systems biology approach to model neural stem cell regulation by notch, shh, wnt, and EGF signaling pathways.
Sivakumar KC, Dhanesh SB, Shobana S, James J, Mundayoor S.
Omics: a Journal of Integrative Biology. 2011; 15(10):729-737
Abstract:
The Notch, Sonic Hedgehog (Shh), Wnt, and EGF pathways have long been known to influence cell fate specification in the developing nervous system. Here we attempted to evaluate the contemporary knowledge about neural stem cell differentiation promoted by various drug-based regulations through a systems biology approach. Our model showed the phenomenon of DAPT-mediated antagonism of Enhancer of split [E(spl)] genes and enhancement of Shh target genes by a SAG agonist that were effectively demonstrated computationally and were consistent with experimental studies. However, in the case of model simulation of Wnt and EGF pathways, the model network did not supply any concurrent results with experimental data despite the fact that drugs were added at the appropriate positions. This paves insight into the potential of crosstalks between pathways considered in our study. Therefore, we manually developed a map of signaling crosstalk, which included the species connected by representatives from Notch, Shh, Wnt, and EGF pathways and highlighted the regulation of a single target gene, Hes-1, based on drug-induced simulations. These simulations provided results that matched with experimental studies. Therefore, these signaling crosstalk models complement as a tool toward the discovery of novel regulatory processes involved in neural stem cell maintenance, proliferation, and differentiation during mammalian central nervous system development. To our knowledge, this is the first report of a simple crosstalk map that highlights the differential regulation of neural stem cell differentiation and underscores the flow of positive and negative regulatory signals modulated by drugs.

31. cis_reOR1_6: cis_GNb3Fa;Notch_:8/Fa;Notch_:9/;Notch_:12 => cis_GNb3Fa;Notch_:8/GNb3Fa;Notch_:9/;Notch_:12
   modifier: cis_Fringe (raises the rate)
   rate = Fringe_kf_OR1_6 * s1_cis_Fringe * s1_cis_sO21 / ((1 + s1_cis_sO3 / Fringe_Km_OR1_6) * Fringe_Km_OR1_6)
32. cis_reOR1_7: cis_GNb3Fa;Notch_:8/Fa;Notch_:9/Fa;Notch_:12 => cis_GNb3Fa;Notch_:8/GNb3Fa;Notch_:9/Fa;Notch_:12
   modifier: cis_Fringe (raises the rate)
   rate = Fringe_kf_OR1_7 * s1_cis_Fringe * s1_cis_sO22 / ((1 + s1_cis_sO3 / Fringe_Km_OR1_7) * Fringe_Km_OR1_7)
33. cis_reOR2_0: cis_;Notch_:8/;Notch_:9/;Notch_:12 => cis_;Notch_:8/;Notch_:9/Fa;Notch_:12
   modifier: cis_OFUT1 (raises the rate)
   rate = OFUT1_kf_OR2_0 * s1_cis_OFUT1 * s1_cis_sO0 / ((1 + s1_cis_sO0 / OFUT1_Km_OR2_0) * OFUT1_Km_OR2_0)
34. cis_reOR2_1: cis_;Notch_:8/Fa;Notch_:9/;Notch_:12 => cis_;Notch_:8/Fa;Notch_:9/Fa;Notch_:12
   modifier: cis_OFUT1 (raises the rate)
   rate = OFUT1_kf_OR2_1 * s1_cis_OFUT1 * s1_cis_sO3 / ((1 + s1_cis_sO0 / OFUT1_Km_OR2_1) * OFUT1_Km_OR2_1)
35. cis_reOR2_2: cis_;Notch_:8/GNb3Fa;Notch_:9/;Notch_:12 => cis_;Notch_:8/GNb3Fa;Notch_:9/Fa;Notch_:12
   modifier: cis_OFUT1 (raises the rate)
   rate = OFUT1_kf_OR2_2 * s1_cis_OFUT1 * s1_cis_sO6 / ((1 + s1_cis_sO0 / OFUT1_Km_OR2_2) * OFUT1_Km_OR2_2)
36. cis_reOR2_3: cis_Fa;Notch_:8/;Notch_:9/;Notch_:12 => cis_Fa;Notch_:8/;Notch_:9/Fa;Notch_:12
   modifier: cis_OFUT1 (raises the rate)
   rate = OFUT1_kf_OR2_3 * s1_cis_OFUT1 * s1_cis_sO9 / ((1 + s1_cis_sO0 / OFUT1_Km_OR2_3) * OFUT1_Km_OR2_3)
37. cis_reOR2_4: cis_Fa;Notch_:8/Fa;Notch_:9/;Notch_:12 => cis_Fa;Notch_:8/Fa;Notch_:9/Fa;Notch_:12
   modifier: cis_OFUT1 (raises the rate)
   rate = OFUT1_kf_OR2_4 * s1_cis_OFUT1 * s1_cis_sO12 / ((1 + s1_cis_sO0 / OFUT1_Km_OR2_4) * OFUT1_Km_OR2_4)
38. cis_reOR2_5: cis_Fa;Notch_:8/GNb3Fa;Notch_:9/;Notch_:12 => cis_Fa;Notch_:8/GNb3Fa;Notch_:9/Fa;Notch_:12
   modifier: cis_OFUT1 (raises the rate)
   rate = OFUT1_kf_OR2_5 * s1_cis_OFUT1 * s1_cis_sO15 / ((1 + s1_cis_sO0 / OFUT1_Km_OR2_5) * OFUT1_Km_OR2_5)
39. cis_reOR2_6: cis_GNb3Fa;Notch_:8/;Notch_:9/;Notch_:12 => cis_GNb3Fa;Notch_:8/;Notch_:9/Fa;Notch_:12
   modifier: cis_OFUT1 (raises the rate)
   rate = OFUT1_kf_OR2_6 * s1_cis_OFUT1 * s1_cis_sO18 / ((1 + s1_cis_sO0 / OFUT1_Km_OR2_6) * OFUT1_Km_OR2_6)
40. cis_reOR2_7: cis_GNb3Fa;Notch_:8/Fa;Notch_:9/;Notch_:12 => cis_GNb3Fa;Notch_:8/Fa;Notch_:9/Fa;Notch_:12
   modifier: cis_OFUT1 (raises the rate)
   rate = OFUT1_kf_OR2_7 * s1_cis_OFUT1 * s1_cis_sO21 / ((1 + s1_cis_sO0 / OFUT1_Km_OR2_7) * OFUT1_Km_OR2_7)
41. cis_reOR2_8: cis_GNb3Fa;Notch_:8/GNb3Fa;Notch_:9/;Notch_:12 => cis_GNb3Fa;Notch_:8/GNb3Fa;Notch_:9/Fa;Notch_:12
   modifier: cis_OFUT1 (raises the rate)
   rate = OFUT1_kf_OR2_8 * s1_cis_OFUT1 * s1_cis_sO24 / ((1 + s1_cis_sO0 / OFUT1_Km_OR2_8) * OFUT1_Km_OR2_8)
42. cis_reOR3_0: cis_;Notch_:8/;Notch_:9/Fa;Notch_:12 => cis_;Notch_:8/;Notch_:9/GNb3Fa;Notch_:12
   modifier: cis_Fringe (raises the rate)
   rate = Fringe_kf_OR3_0 * s1_cis_Fringe * s1_cis_sO1 / ((1 + s1_cis_sO3 / Fringe_Km_OR3_0) * Fringe_Km_OR3_0)
43. cis_reOR3_1: cis_;Notch_:8/Fa;Notch_:9/Fa;Notch_:12 => cis_;Notch_:8/Fa;Notch_:9/GNb3Fa;Notch_:12
   modifier: cis_Fringe (raises the rate)
   rate = Fringe_kf_OR3_1 * s1_cis_Fringe * s1_cis_sO4 / ((1 + s1_cis_sO3 / Fringe_Km_OR3_1) * Fringe_Km_OR3_1)
44. cis_reOR3_2: cis_;Notch_:8/GNb3Fa;Notch_:9/Fa;Notch_:12 => cis_;Notch_:8/GNb3Fa;Notch_:9/GNb3Fa;Notch_:12
   modifier: cis_Fringe (raises the rate)
   rate = Fringe_kf_OR3_2 * s1_cis_Fringe * s1_cis_sO7 / ((1 + s1_cis_sO3 / Fringe_Km_OR3_2) * Fringe_Km_OR3_2)
45. cis_reOR3_3: cis_Fa;Notch_:8/;Notch_:9/Fa;Notch_:12 => cis_Fa;Notch_:8/;Notch_:9/GNb3Fa;Notch_:12
   modifier: cis_Fringe (raises the rate)
   rate = Fringe_kf_OR3_3 * s1_cis_Fringe * s1_cis_sO10 / ((1 + s1_cis_sO3 / Fringe_Km_OR3_3) * Fringe_Km_OR3_3)
46. cis_reOR3_4: cis_Fa;Notch_:8/Fa;Notch_:9/Fa;Notch_:12 => cis_Fa;Notch_:8/Fa;Notch_:9/GNb3Fa;Notch_:12
   modifier: cis_Fringe (raises the rate)
   rate = Fringe_kf_OR3_4 * s1_cis_Fringe * s1_cis_sO13 / ((1 + s1_cis_sO3 / Fringe_Km_OR3_4) * Fringe_Km_OR3_4)
47. cis_reOR3_5: cis_Fa;Notch_:8/GNb3Fa;Notch_:9/Fa;Notch_:12 => cis_Fa;Notch_:8/GNb3Fa;Notch_:9/GNb3Fa;Notch_:12
   modifier: cis_Fringe (raises the rate)
   rate = Fringe_kf_OR3_5 * s1_cis_Fringe * s1_cis_sO16 / ((1 + s1_cis_sO3 / Fringe_Km_OR3_5) * Fringe_Km_OR3_5)
48. cis_reOR3_6: cis_GNb3Fa;Notch_:8/;Notch_:9/Fa;Notch_:12 => cis_GNb3Fa;Notch_:8/;Notch_:9/GNb3Fa;Notch_:12
   modifier: cis_Fringe (raises the rate)
   rate = Fringe_kf_OR3_6 * s1_cis_Fringe * s1_cis_sO19 / ((1 + s1_cis_sO3 / Fringe_Km_OR3_6) * Fringe_Km_OR3_6)
49. cis_reOR3_7: cis_GNb3Fa;Notch_:8/Fa;Notch_:9/Fa;Notch_:12 => cis_GNb3Fa;Notch_:8/Fa;Notch_:9/GNb3Fa;Notch_:12
   modifier: cis_Fringe (raises the rate)
   rate = Fringe_kf_OR3_7 * s1_cis_Fringe * s1_cis_sO22 / ((1 + s1_cis_sO3 / Fringe_Km_OR3_7) * Fringe_Km_OR3_7)
50. cis_reOR4_0: cis_;Notch_:8/;Notch_:9/;Notch_:12 => cis_Fa;Notch_:8/;Notch_:9/;Notch_:12
   modifier: cis_OFUT1 (raises the rate)
   rate = OFUT1_kf_OR4_0 * s1_cis_OFUT1 * s1_cis_sO0 / ((1 + s1_cis_sO0 / OFUT1_Km_OR4_0) * OFUT1_Km_OR4_0)
51. cis_reOR4_1: cis_;Notch_:8/;Notch_:9/Fa;Notch_:12 => cis_Fa;Notch_:8/;Notch_:9/Fa;Notch_:12
   modifier: cis_OFUT1 (raises the rate)
   rate = OFUT1_kf_OR4_1 * s1_cis_OFUT1 * s1_cis_sO1 / ((1 + s1_cis_sO0 / OFUT1_Km_OR4_1) * OFUT1_Km_OR4_1)
52. cis_reOR4_2: cis_;Notch_:8/;Notch_:9/GNb3Fa;Notch_:12 => cis_Fa;Notch_:8/;Notch_:9/GNb3Fa;Notch_:12
   modifier: cis_OFUT1 (raises the rate)
   rate = OFUT1_kf_OR4_2 * s1_cis_OFUT1 * s1_cis_sO2 / ((1 + s1_cis_sO0 / OFUT1_Km_OR4_2) * OFUT1_Km_OR4_2)
53. cis_reOR4_3: cis_;Notch_:8/Fa;Notch_:9/;Notch_:12 => cis_Fa;Notch_:8/Fa;Notch_:9/;Notch_:12
   modifier: cis_OFUT1 (raises the rate)
   rate = OFUT1_kf_OR4_3 * s1_cis_OFUT1 * s1_cis_sO3 / ((1 + s1_cis_sO0 / OFUT1_Km_OR4_3) * OFUT1_Km_OR4_3)
54. cis_reOR4_4: cis_;Notch_:8/Fa;Notch_:9/Fa;Notch_:12 => cis_Fa;Notch_:8/Fa;Notch_:9/Fa;Notch_:12
   modifier: cis_OFUT1 (raises the rate)
   rate = OFUT1_kf_OR4_4 * s1_cis_OFUT1 * s1_cis_sO4 / ((1 + s1_cis_sO0 / OFUT1_Km_OR4_4) * OFUT1_Km_OR4_4)
55. cis_reOR4_5: cis_;Notch_:8/Fa;Notch_:9/GNb3Fa;Notch_:12 => cis_Fa;Notch_:8/Fa;Notch_:9/GNb3Fa;Notch_:12
   modifier: cis_OFUT1 (raises the rate)
   rate = OFUT1_kf_OR4_5 * s1_cis_OFUT1 * s1_cis_sO5 / ((1 + s1_cis_sO0 / OFUT1_Km_OR4_5) * OFUT1_Km_OR4_5)
56. cis_reOR4_6: cis_;Notch_:8/GNb3Fa;Notch_:9/;Notch_:12 => cis_Fa;Notch_:8/GNb3Fa;Notch_:9/;Notch_:12
   modifier: cis_OFUT1 (raises the rate)
   rate = OFUT1_kf_OR4_6 * s1_cis_OFUT1 * s1_cis_sO6 / ((1 + s1_cis_sO0 / OFUT1_Km_OR4_6) * OFUT1_Km_OR4_6)
57. cis_reOR4_7: cis_;Notch_:8/GNb3Fa;Notch_:9/Fa;Notch_:12 => cis_Fa;Notch_:8/GNb3Fa;Notch_:9/Fa;Notch_:12
   modifier: cis_OFUT1 (raises the rate)
   rate = OFUT1_kf_OR4_7 * s1_cis_OFUT1 * s1_cis_sO7 / ((1 + s1_cis_sO0 / OFUT1_Km_OR4_7) * OFUT1_Km_OR4_7)
58. cis_reOR4_8: cis_;Notch_:8/GNb3Fa;Notch_:9/GNb3Fa;Notch_:12 => cis_Fa;Notch_:8/GNb3Fa;Notch_:9/GNb3Fa;Notch_:12
   modifier: cis_OFUT1 (raises the rate)
   rate = OFUT1_kf_OR4_8 * s1_cis_OFUT1 * s1_cis_sO8 / ((1 + s1_cis_sO0 / OFUT1_Km_OR4_8) * OFUT1_Km_OR4_8)
59. cis_reOR5_0: cis_Fa;Notch_:8/;Notch_:9/;Notch_:12 => cis_GNb3Fa;Notch_:8/;Notch_:9/;Notch_:12
   modifier: cis_Fringe (raises the rate)
   rate = Fringe_kf_OR5_0 * s1_cis_Fringe * s1_cis_sO9 / ((1 + s1_cis_sO3 / Fringe_Km_OR5_0) * Fringe_Km_OR5_0)
60. cis_reOR5_1: cis_Fa;Notch_:8/;Notch_:9/Fa;Notch_:12 => cis_GNb3Fa;Notch_:8/;Notch_:9/Fa;Notch_:12
   modifier: cis_Fringe (raises the rate)
   rate = Fringe_kf_OR5_1 * s1_cis_Fringe * s1_cis_sO10 / ((1 + s1_cis_sO3 / Fringe_Km_OR5_1) * Fringe_Km_OR5_1)
61. cis_reOR5_2: cis_Fa;Notch_:8/;Notch_:9/GNb3Fa;Notch_:12 => cis_GNb3Fa;Notch_:8/;Notch_:9/GNb3Fa;Notch_:12
   modifier: cis_Fringe (raises the rate)
   rate = Fringe_kf_OR5_2 * s1_cis_Fringe * s1_cis_sO11 / ((1 + s1_cis_sO3 / Fringe_Km_OR5_2) * Fringe_Km_OR5_2)
62. cis_reOR5_3: cis_Fa;Notch_:8/Fa;Notch_:9/;Notch_:12 => cis_GNb3Fa;Notch_:8/Fa;Notch_:9/;Notch_:12
   modifier: cis_Fringe (raises the rate)
   rate = Fringe_kf_OR5_3 * s1_cis_Fringe * s1_cis_sO12 / ((1 + s1_cis_sO3 / Fringe_Km_OR5_3) * Fringe_Km_OR5_3)
63. cis_reOR5_4: cis_Fa;Notch_:8/Fa;Notch_:9/Fa;Notch_:12 => cis_GNb3Fa;Notch_:8/Fa;Notch_:9/Fa;Notch_:12
   modifier: cis_Fringe (raises the rate)
   rate = Fringe_kf_OR5_4 * s1_cis_Fringe * s1_cis_sO13 / ((1 + s1_cis_sO3 / Fringe_Km_OR5_4) * Fringe_Km_OR5_4)
64. cis_reOR5_5: cis_Fa;Notch_:8/Fa;Notch_:9/GNb3Fa;Notch_:12 => cis_GNb3Fa;Notch_:8/Fa;Notch_:9/GNb3Fa;Notch_:12
   modifier: cis_Fringe (raises the rate)
   rate = Fringe_kf_OR5_5 * s1_cis_Fringe * s1_cis_sO14 / ((1 + s1_cis_sO3 / Fringe_Km_OR5_5) * Fringe_Km_OR5_5)
65. cis_reOR5_6: cis_Fa;Notch_:8/GNb3Fa;Notch_:9/;Notch_:12 => cis_GNb3Fa;Notch_:8/GNb3Fa;Notch_:9/;Notch_:12
   modifier: cis_Fringe (raises the rate)
   rate = Fringe_kf_OR5_6 * s1_cis_Fringe * s1_cis_sO15 / ((1 + s1_cis_sO3 / Fringe_Km_OR5_6) * Fringe_Km_OR5_6)
66. cis_reOR5_7: cis_Fa;Notch_:8/GNb3Fa;Notch_:9/Fa;Notch_:12 => cis_GNb3Fa;Notch_:8/GNb3Fa;Notch_:9/Fa;Notch_:12
   modifier: cis_Fringe (raises the rate)
   rate = Fringe_kf_OR5_7 * s1_cis_Fringe * s1_cis_sO16 / ((1 + s1_cis_sO3 / Fringe_Km_OR5_7) * Fringe_Km_OR5_7)
67. medial_reOR0_0: medial_;Notch_:8/;Notch_:9/;Notch_:12 => medial_;Notch_:8/Fa;Notch_:9/;Notch_:12
   modifier: medial_OFUT1 (raises the rate)
   rate = OFUT1_kf_OR0_0 * s1_medial_OFUT1 * s1_medial_sO0 / ((1 + s1_cis_sO0 / OFUT1_Km_OR0_0 + s1_medial_sO0 / OFUT1_Km_OR0_0) * OFUT1_Km_OR0_0)
68. medial_reOR0_1: medial_;Notch_:8/;Notch_:9/Fa;Notch_:12 => medial_;Notch_:8/Fa;Notch_:9/Fa;Notch_:12
   modifier: medial_OFUT1 (raises the rate)
   rate = OFUT1_kf_OR0_1 * s1_medial_OFUT1 * s1_medial_sO1 / ((1 + s1_cis_sO0 / OFUT1_Km_OR0_1 + s1_medial_sO0 / OFUT1_Km_OR0_1) * OFUT1_Km_OR0_1)
69. medial_reOR0_2: medial_;Notch_:8/;Notch_:9/GNb3Fa;Notch_:12 => medial_;Notch_:8/Fa;Notch_:9/GNb3Fa;Notch_:12
   modifier: medial_OFUT1 (raises the rate)
   rate = OFUT1_kf_OR0_2 * s1_medial_OFUT1 * s1_medial_sO2 / ((1 + s1_cis_sO0 / OFUT1_Km_OR0_2 + s1_medial_sO0 / OFUT1_Km_OR0_2) * OFUT1_Km_OR0_2)
70. medial_reOR0_3: medial_Fa;Notch_:8/;Notch_:9/;Notch_:12 => medial_Fa;Notch_:8/Fa;Notch_:9/;Notch_:12
   modifier: medial_OFUT1 (raises the rate)
   rate = OFUT1_kf_OR0_3 * s1_medial_OFUT1 * s1_medial_sO9 / ((1 + s1_cis_sO0 / OFUT1_Km_OR0_3 + s1_medial_sO0 / OFUT1_Km_OR0_3) * OFUT1_Km_OR0_3)
71. medial_reOR0_4: medial_Fa;Notch_:8/;Notch_:9/Fa;Notch_:12 => medial_Fa;Notch_:8/Fa;Notch_:9/Fa;Notch_:12
   modifier: medial_OFUT1 (raises the rate)
   rate = OFUT1_kf_OR0_4 * s1_medial_OFUT1 * s1_medial_sO10 / ((1 + s1_cis_sO0 / OFUT1_Km_OR0_4 + s1_medial_sO0 / OFUT1_Km_OR0_4) * OFUT1_Km_OR0_4)
72. medial_reOR0_5: medial_Fa;Notch_:8/;Notch_:9/GNb3Fa;Notch_:12 => medial_Fa;Notch_:8/Fa;Notch_:9/GNb3Fa;Notch_:12
   modifier: medial_OFUT1 (raises the rate)
   rate = OFUT1_kf_OR0_5 * s1_medial_OFUT1 * s1_medial_sO11 / ((1 + s1_cis_sO0 / OFUT1_Km_OR0_5 + s1_medial_sO0 / OFUT1_Km_OR0_5) * OFUT1_Km_OR0_5)
73. medial_reOR0_6: medial_GNb3Fa;Notch_:8/;Notch_:9/;Notch_:12 => medial_GNb3Fa;Notch_:8/Fa;Notch_:9/;Notch_:12
   modifier: medial_OFUT1 (raises the rate)
   rate = OFUT1_kf_OR0_6 * s1_medial_OFUT1 * s1_medial_sO18 / ((1 + s1_cis_sO0 / OFUT1_Km_OR0_6 + s1_medial_sO0 / OFUT1_Km_OR0_6) * OFUT1_Km_OR0_6)
74. medial_reOR0_7: medial_GNb3Fa;Notch_:8/;Notch_:9/Fa;Notch_:12 => medial_GNb3Fa;Notch_:8/Fa;Notch_:9/Fa;Notch_:12
   modifier: medial_OFUT1 (raises the rate)
   rate = OFUT1_kf_OR0_7 * s1_medial_OFUT1 * s1_medial_sO19 / ((1 + s1_cis_sO0 / OFUT1_Km_OR0_7 + s1_medial_sO0 / OFUT1_Km_OR0_7) * OFUT1_Km_OR0_7)
75. medial_reOR0_8: medial_GNb3Fa;Notch_:8/;Notch_:9/GNb3Fa;Notch_:12 => medial_GNb3Fa;Notch_:8/Fa;Notch_:9/GNb3Fa;Notch_:12
   modifier: medial_OFUT1 (raises the rate)
   rate = OFUT1_kf_OR0_8 * s1_medial_OFUT1 * s1_medial_sO20 / ((1 + s1_cis_sO0 / OFUT1_Km_OR0_8 + s1_medial_sO0 / OFUT1_Km_OR0_8) * OFUT1_Km_OR0_8)
76. medial_reOR1_0: medial_;Notch_:8/Fa;Notch_:9/;Notch_:12 => medial_;Notch_:8/GNb3Fa;Notch_:9/;Notch_:12
   modifier: medial_Fringe (raises the rate)
   rate = Fringe_kf_OR1_0 * s1_medial_Fringe * s1_medial_sO3 / ((1 + s1_cis_sO3 / Fringe_Km_OR1_0 + s1_medial_sO3 / Fringe_Km_OR1_0) * Fringe_Km_OR1_0)
77. medial_reOR1_1: medial_;Notch_:8/Fa;Notch_:9/Fa;Notch_:12 => medial_;Notch_:8/GNb3Fa;Notch_:9/Fa;Notch_:12
   modifier: medial_Fringe (raises the rate)
   rate = Fringe_kf_OR1_1 * s1_medial_Fringe * s1_medial_sO4 / ((1 + s1_cis_sO3 / Fringe_Km_OR1_1 + s1_medial_sO3 / Fringe_Km_OR1_1) * Fringe_Km_OR1_1)
78. medial_reOR1_2: medial_;Notch_:8/Fa;Notch_:9/GNb3Fa;Notch_:12 => medial_;Notch_:8/GNb3Fa;Notch_:9/GNb3Fa;Notch_:12
   modifier: medial_Fringe (raises the rate)
   rate = Fringe_kf_OR1_2 * s1_medial_Fringe * s1_medial_sO5 / ((1 + s1_cis_sO3 / Fringe_Km_OR1_2 + s1_medial_sO3 / Fringe_Km_OR1_2) * Fringe_Km_OR1_2)
79. medial_reOR1_3: medial_Fa;Notch_:8/Fa;Notch_:9/;Notch_:12 => medial_Fa;Notch_:8/GNb3Fa;Notch_:9/;Notch_:12
   modifier: medial_Fringe (raises the rate)
   rate = Fringe_kf_OR1_3 * s1_medial_Fringe * s1_medial_sO12 / ((1 + s1_cis_sO3 / Fringe_Km_OR1_3 + s1_medial_sO3 / Fringe_Km_OR1_3) * Fringe_Km_OR1_3)
80. medial_reOR1_4: medial_Fa;Notch_:8/Fa;Notch_:9/Fa;Notch_:12 => medial_Fa;Notch_:8/GNb3Fa;Notch_:9/Fa;Notch_:12
   modifier: medial_Fringe (raises the rate)
   rate = Fringe_kf_OR1_4 * s1_medial_Fringe * s1_medial_sO13 / ((1 + s1_cis_sO3 / Fringe_Km_OR1_4 + s1_medial_sO3 / Fringe_Km_OR1_4) * Fringe_Km_OR1_4)
81. medial_reOR1_5: medial_Fa;Notch_:8/Fa;Notch_:9/GNb3Fa;Notch_:12 => medial_Fa;Notch_:8/GNb3Fa;Notch_:9/GNb3Fa;Notch_:12
   modifier: medial_Fringe (raises the rate)
   rate = Fringe_kf_OR1_5 * s1_medial_Fringe * s1_medial_sO14 / ((1 + s1_cis_sO3 / Fringe_Km_OR1_5 + s1_medial_sO3 / Fringe_Km_OR1_5) * Fringe_Km_OR1_5)
82. medial_reOR1_6: medial_GNb3Fa;Notch_:8/Fa;Notch_:9/;Notch_:12 => medial_GNb3Fa;Notch_:8/GNb3Fa;Notch_:9/;Notch_:12
   modifier: medial_Fringe (raises the rate)
   rate = Fringe_kf_OR1_6 * s1_medial_Fringe * s1_medial_sO21 / ((1 + s1_cis_sO3 / Fringe_Km_OR1_6 + s1_medial_sO3 / Fringe_Km_OR1_6) * Fringe_Km_OR1_6)
83. medial_reOR1_7: medial_GNb3Fa;Notch_:8/Fa;Notch_:9/Fa;Notch_:12 => medial_GNb3Fa;Notch_:8/GNb3Fa;Notch_:9/Fa;Notch_:12
   modifier: medial_Fringe (raises the rate)
   rate = Fringe_kf_OR1_7 * s1_medial_Fringe * s1_medial_sO22 / ((1 + s1_cis_sO3 / Fringe_Km_OR1_7 + s1_medial_sO3 / Fringe_Km_OR1_7) * Fringe_Km_OR1_7)
84. medial_reOR2_0: medial_;Notch_:8/;Notch_:9/;Notch_:12 => medial_;Notch_:8/;Notch_:9/Fa;Notch_:12
   modifier: medial_OFUT1 (raises the rate)
   rate = OFUT1_kf_OR2_0 * s1_medial_OFUT1 * s1_medial_sO0 / ((1 + s1_cis_sO0 / OFUT1_Km_OR2_0 + s1_medial_sO0 / OFUT1_Km_OR2_0) * OFUT1_Km_OR2_0)
85. medial_reOR2_1: medial_;Notch_:8/Fa;Notch_:9/;Notch_:12 => medial_;Notch_:8/Fa;Notch_:9/Fa;Notch_:12
   modifier: medial_OFUT1 (raises the rate)
   rate = OFUT1_kf_OR2_1 * s1_medial_OFUT1 * s1_medial_sO3 / ((1 + s1_cis_sO0 / OFUT1_Km_OR2_1 + s1_medial_sO0 / OFUT1_Km_OR2_1) * OFUT1_Km_OR2_1)
86. medial_reOR2_2: medial_;Notch_:8/GNb3Fa;Notch_:9/;Notch_:12 => medial_;Notch_:8/GNb3Fa;Notch_:9/Fa;Notch_:12
   modifier: medial_OFUT1 (raises the rate)
   rate = OFUT1_kf_OR2_2 * s1_medial_OFUT1 * s1_medial_sO6 / ((1 + s1_cis_sO0 / OFUT1_Km_OR2_2 + s1_medial_sO0 / OFUT1_Km_OR2_2) * OFUT1_Km_OR2_2)
87. medial_reOR2_3: medial_Fa;Notch_:8/;Notch_:9/;Notch_:12 => medial_Fa;Notch_:8/;Notch_:9/Fa;Notch_:12
   modifier: medial_OFUT1 (raises the rate)
   rate = OFUT1_kf_OR2_3 * s1_medial_OFUT1 * s1_medial_sO9 / ((1 + s1_cis_sO0 / OFUT1_Km_OR2_3 + s1_medial_sO0 / OFUT1_Km_OR2_3) * OFUT1_Km_OR2_3)
88. medial_reOR2_4: medial_Fa;Notch_:8/Fa;Notch_:9/;Notch_:12 => medial_Fa;Notch_:8/Fa;Notch_:9/Fa;Notch_:12
   modifier: medial_OFUT1 (raises the rate)
   rate = OFUT1_kf_OR2_4 * s1_medial_OFUT1 * s1_medial_sO12 / ((1 + s1_cis_sO0 / OFUT1_Km_OR2_4 + s1_medial_sO0 / OFUT1_Km_OR2_4) * OFUT1_Km_OR2_4)
89. medial_reOR2_5: medial_Fa;Notch_:8/GNb3Fa;Notch_:9/;Notch_:12 => medial_Fa;Notch_:8/GNb3Fa;Notch_:9/Fa;Notch_:12
   modifier: medial_OFUT1 (raises the rate)
   rate = OFUT1_kf_OR2_5 * s1_medial_OFUT1 * s1_medial_sO15 / ((1 + s1_cis_sO0 / OFUT1_Km_OR2_5 + s1_medial_sO0 / OFUT1_Km_OR2_5) * OFUT1_Km_OR2_5)
90. medial_reOR2_6: medial_GNb3Fa;Notch_:8/;Notch_:9/;Notch_:12 => medial_GNb3Fa;Notch_:8/;Notch_:9/Fa;Notch_:12
   modifier: medial_OFUT1 (raises the rate)
   rate = OFUT1_kf_OR2_6 * s1_medial_OFUT1 * s1_medial_sO18 / ((1 + s1_cis_sO0 / OFUT1_Km_OR2_6 + s1_medial_sO0 / OFUT1_Km_OR2_6) * OFUT1_Km_OR2_6)
91. medial_reOR2_7: medial_GNb3Fa;Notch_:8/Fa;Notch_:9/;Notch_:12 => medial_GNb3Fa;Notch_:8/Fa;Notch_:9/Fa;Notch_:12
   modifier: medial_OFUT1 (raises the rate)
   rate = OFUT1_kf_OR2_7 * s1_medial_OFUT1 * s1_medial_sO21 / ((1 + s1_cis_sO0 / OFUT1_Km_OR2_7 + s1_medial_sO0 / OFUT1_Km_OR2_7) * OFUT1_Km_OR2_7)
92. medial_reOR2_8: medial_GNb3Fa;Notch_:8/GNb3Fa;Notch_:9/;Notch_:12 => medial_GNb3Fa;Notch_:8/GNb3Fa;Notch_:9/Fa;Notch_:12
   modifier: medial_OFUT1 (raises the rate)
   rate = OFUT1_kf_OR2_8 * s1_medial_OFUT1 * s1_medial_sO24 / ((1 + s1_cis_sO0 / OFUT1_Km_OR2_8 + s1_medial_sO0 / OFUT1_Km_OR2_8) * OFUT1_Km_OR2_8)
93. medial_reOR3_0: medial_;Notch_:8/;Notch_:9/Fa;Notch_:12 => medial_;Notch_:8/;Notch_:9/GNb3Fa;Notch_:12
   modifier: medial_Fringe (raises the rate)
   rate = Fringe_kf_OR3_0 * s1_medial_Fringe * s1_medial_sO1 / ((1 + s1_cis_sO3 / Fringe_Km_OR3_0 + s1_medial_sO3 / Fringe_Km_OR3_0) * Fringe_Km_OR3_0)
94. medial_reOR3_1: medial_;Notch_:8/Fa;Notch_:9/Fa;Notch_:12 => medial_;Notch_:8/Fa;Notch_:9/GNb3Fa;Notch_:12
   modifier: medial_Fringe (raises the rate)
   rate = Fringe_kf_OR3_1 * s1_medial_Fringe * s1_medial_sO4 / ((1 + s1_cis_sO3 / Fringe_Km_OR3_1 + s1_medial_sO3 / Fringe_Km_OR3_1) * Fringe_Km_OR3_1)
95. medial_reOR3_2: medial_;Notch_:8/GNb3Fa;Notch_:9/Fa;Notch_:12 => medial_;Notch_:8/GNb3Fa;Notch_:9/GNb3Fa;Notch_:12
   modifier: medial_Fringe (raises the rate)
   rate = Fringe_kf_OR3_2 * s1_medial_Fringe * s1_medial_sO7 / ((1 + s1_cis_sO3 / Fringe_Km_OR3_2 + s1_medial_sO3 / Fringe_Km_OR3_2) * Fringe_Km_OR3_2)
96. medial_reOR3_3: medial_Fa;Notch_:8/;Notch_:9/Fa;Notch_:12 => medial_Fa;Notch_:8/;Notch_:9/GNb3Fa;Notch_:12
   modifier: medial_Fringe (raises the rate)
   rate = Fringe_kf_OR3_3 * s1_medial_Fringe * s1_medial_sO10 / ((1 + s1_cis_sO3 / Fringe_Km_OR3_3 + s1_medial_sO3 / Fringe_Km_OR3_3) * Fringe_Km_OR3_3)
97. medial_reOR3_4: medial_Fa;Notch_:8/Fa;Notch_:9/Fa;Notch_:12 => medial_Fa;Notch_:8/Fa;Notch_:9/GNb3Fa;Notch_:12
   modifier: medial_Fringe (raises the rate)
   rate = Fringe_kf_OR3_4 * s1_medial_Fringe * s1_medial_sO13 / ((1 + s1_cis_sO3 / Fringe_Km_OR3_4 + s1_medial_sO3 / Fringe_Km_OR3_4) * Fringe_Km_OR3_4)
98. medial_reOR3_5: medial_Fa;Notch_:8/GNb3Fa;Notch_:9/Fa;Notch_:12 => medial_Fa;Notch_:8/GNb3Fa;Notch_:9/GNb3Fa;Notch_:12
   modifier: medial_Fringe (raises the rate)
   rate = Fringe_kf_OR3_5 * s1_medial_Fringe * s1_medial_sO16 / ((1 + s1_cis_sO3 / Fringe_Km_OR3_5 + s1_medial_sO3 / Fringe_Km_OR3_5) * Fringe_Km_OR3_5)
99. medial_reOR3_6: medial_GNb3Fa;Notch_:8/;Notch_:9/Fa;Notch_:12 => medial_GNb3Fa;Notch_:8/;Notch_:9/GNb3Fa;Notch_:12
   modifier: medial_Fringe (raises the rate)
   rate = Fringe_kf_OR3_6 * s1_medial_Fringe * s1_medial_sO19 / ((1 + s1_cis_sO3 / Fringe_Km_OR3_6 + s1_medial_sO3 / Fringe_Km_OR3_6) * Fringe_Km_OR3_6)
100. medial_reOR3_7: medial_GNb3Fa;Notch_:8/Fa;Notch_:9/Fa;Notch_:12 => medial_GNb3Fa;Notch_:8/Fa;Notch_:9/GNb3Fa;Notch_:12
   modifier: medial_Fringe (raises the rate)
   rate = Fringe_kf_OR3_7 * s1_medial_Fringe * s1_medial_sO22 / ((1 + s1_cis_sO3 / Fringe_Km_OR3_7 + s1_medial_sO3 / Fringe_Km_OR3_7) * Fringe_Km_OR3_7)
101. medial_reOR4_0: medial_;Notch_:8/;Notch_:9/;Notch_:12 => medial_Fa;Notch_:8/;Notch_:9/;Notch_:12
   modifier: medial_OFUT1 (raises the rate)
   rate = OFUT1_kf_OR4_0 * s1_medial_OFUT1 * s1_medial_sO0 / ((1 + s1_cis_sO0 / OFUT1_Km_OR4_0 + s1_medial_sO0 / OFUT1_Km_OR4_0) * OFUT1_Km_OR4_0)
102. medial_reOR4_1: medial_;Notch_:8/;Notch_:9/Fa;Notch_:12 => medial_Fa;Notch_:8/;Notch_:9/Fa;Notch_:12
   modifier: medial_OFUT1 (raises the rate)
   rate = OFUT1_kf_OR4_1 * s1_medial_OFUT1 * s1_medial_sO1 / ((1 + s1_cis_sO0 / OFUT1_Km_OR4_1 + s1_medial_sO0 / OFUT1_Km_OR4_1) * OFUT1_Km_OR4_1)
103. medial_reOR4_2: medial_;Notch_:8/;Notch_:9/GNb3Fa;Notch_:12 => medial_Fa;Notch_:8/;Notch_:9/GNb3Fa;Notch_:12
   modifier: medial_OFUT1 (raises the rate)
   rate = OFUT1_kf_OR4_2 * s1_medial_OFUT1 * s1_medial_sO2 / ((1 + s1_cis_sO0 / OFUT1_Km_OR4_2 + s1_medial_sO0 / OFUT1_Km_OR4_2) * OFUT1_Km_OR4_2)
104. medial_reOR4_3: medial_;Notch_:8/Fa;Notch_:9/;Notch_:12 => medial_Fa;Notch_:8/Fa;Notch_:9/;Notch_:12
   modifier: medial_OFUT1 (raises the rate)
   rate = OFUT1_kf_OR4_3 * s1_medial_OFUT1 * s1_medial_sO3 / ((1 + s1_cis_sO0 / OFUT1_Km_OR4_3 + s1_medial_sO0 / OFUT1_Km_OR4_3) * OFUT1_Km_OR4_3)
105. medial_reOR4_4: medial_;Notch_:8/Fa;Notch_:9/Fa;Notch_:12 => medial_Fa;Notch_:8/Fa;Notch_:9/Fa;Notch_:12
   modifier: medial_OFUT1 (raises the rate)
   rate = OFUT1_kf_OR4_4 * s1_medial_OFUT1 * s1_medial_sO4 / ((1 + s1_cis_sO0 / OFUT1_Km_OR4_4 + s1_medial_sO0 / OFUT1_Km_OR4_4) * OFUT1_Km_OR4_4)
106. medial_reOR4_5: medial_;Notch_:8/Fa;Notch_:9/GNb3Fa;Notch_:12 => medial_Fa;Notch_:8/Fa;Notch_:9/GNb3Fa;Notch_:12
   modifier: medial_OFUT1 (raises the rate)
   rate = OFUT1_kf_OR4_5 * s1_medial_OFUT1 * s1_medial_sO5 / ((1 + s1_cis_sO0 / OFUT1_Km_OR4_5 + s1_medial_sO0 / OFUT1_Km_OR4_5) * OFUT1_Km_OR4_5)
107. medial_reOR4_6: medial_;Notch_:8/GNb3Fa;Notch_:9/;Notch_:12 => medial_Fa;Notch_:8/GNb3Fa;Notch_:9/;Notch_:12
   modifier: medial_OFUT1 (raises the rate)
   rate = OFUT1_kf_OR4_6 * s1_medial_OFUT1 * s1_medial_sO6 / ((1 + s1_cis_sO0 / OFUT1_Km_OR4_6 + s1_medial_sO0 / OFUT1_Km_OR4_6) * OFUT1_Km_OR4_6)
108. medial_reOR4_7: medial_;Notch_:8/GNb3Fa;Notch_:9/Fa;Notch_:12 => medial_Fa;Notch_:8/GNb3Fa;Notch_:9/Fa;Notch_:12
   modifier: medial_OFUT1 (raises the rate)
   rate = OFUT1_kf_OR4_7 * s1_medial_OFUT1 * s1_medial_sO7 / ((1 + s1_cis_sO0 / OFUT1_Km_OR4_7 + s1_medial_sO0 / OFUT1_Km_OR4_7) * OFUT1_Km_OR4_7)
109. medial_reOR4_8: medial_;Notch_:8/GNb3Fa;Notch_:9/GNb3Fa;Notch_:12 => medial_Fa;Notch_:8/GNb3Fa;Notch_:9/GNb3Fa;Notch_:12
   modifier: medial_OFUT1 (raises the rate)
   rate = OFUT1_kf_OR4_8 * s1_medial_OFUT1 * s1_medial_sO8 / ((1 + s1_cis_sO0 / OFUT1_Km_OR4_8 + s1_medial_sO0 / OFUT1_Km_OR4_8) * OFUT1_Km_OR4_8)
110. medial_reOR5_0: medial_Fa;Notch_:8/;Notch_:9/;Notch_:12 => medial_GNb3Fa;Notch_:8/;Notch_:9/;Notch_:12
   modifier: medial_Fringe (raises the rate)
   rate = Fringe_kf_OR5_0 * s1_medial_Fringe * s1_medial_sO9 / ((1 + s1_cis_sO3 / Fringe_Km_OR5_0 + s1_medial_sO3 / Fringe_Km_OR5_0) * Fringe_Km_OR5_0)
111. medial_reOR5_1: medial_Fa;Notch_:8/;Notch_:9/Fa;Notch_:12 => medial_GNb3Fa;Notch_:8/;Notch_:9/Fa;Notch_:12
   modifier: medial_Fringe (raises the rate)
   rate = Fringe_kf_OR5_1 * s1_medial_Fringe * s1_medial_sO10 / ((1 + s1_cis_sO3 / Fringe_Km_OR5_1 + s1_medial_sO3 / Fringe_Km_OR5_1) * Fringe_Km_OR5_1)
112. medial_reOR5_2: medial_Fa;Notch_:8/;Notch_:9/GNb3Fa;Notch_:12 => medial_GNb3Fa;Notch_:8/;Notch_:9/GNb3Fa;Notch_:12
   modifier: medial_Fringe (raises the rate)
   rate = Fringe_kf_OR5_2 * s1_medial_Fringe * s1_medial_sO11 / ((1 + s1_cis_sO3 / Fringe_Km_OR5_2 + s1_medial_sO3 / Fringe_Km_OR5_2) * Fringe_Km_OR5_2)
113. medial_reOR5_3: medial_Fa;Notch_:8/Fa;Notch_:9/;Notch_:12 => medial_GNb3Fa;Notch_:8/Fa;Notch_:9/;Notch_:12
   modifier: medial_Fringe (raises the rate)
   rate = Fringe_kf_OR5_3 * s1_medial_Fringe * s1_medial_sO12 / ((1 + s1_cis_sO3 / Fringe_Km_OR5_3 + s1_medial_sO3 / Fringe_Km_OR5_3) * Fringe_Km_OR5_3)
114. medial_reOR5_4: medial_Fa;Notch_:8/Fa;Notch_:9/Fa;Notch_:12 => medial_GNb3Fa;Notch_:8/Fa;Notch_:9/Fa;Notch_:12
   modifier: medial_Fringe (raises the rate)
   rate = Fringe_kf_OR5_4 * s1_medial_Fringe * s1_medial_sO13 / ((1 + s1_cis_sO3 / Fringe_Km_OR5_4 + s1_medial_sO3 / Fringe_Km_OR5_4) * Fringe_Km_OR5_4)
115. medial_reOR5_5: medial_Fa;Notch_:8/Fa;Notch_:9/GNb3Fa;Notch_:12 => medial_GNb3Fa;Notch_:8/Fa;Notch_:9/GNb3Fa;Notch_:12
   modifier: medial_Fringe (raises the rate)
   rate = Fringe_kf_OR5_5 * s1_medial_Fringe * s1_medial_sO14 / ((1 + s1_cis_sO3 / Fringe_Km_OR5_5 + s1_medial_sO3 / Fringe_Km_OR5_5) * Fringe_Km_OR5_5)
116. medial_reOR5_6: medial_Fa;Notch_:8/GNb3Fa;Notch_:9/;Notch_:12 => medial_GNb3Fa;Notch_:8/GNb3Fa;Notch_:9/;Notch_:12
   modifier: medial_Fringe (raises the rate)
   rate = Fringe_kf_OR5_6 * s1_medial_Fringe * s1_medial_sO15 / ((1 + s1_cis_sO3 / Fringe_Km_OR5_6 + s1_medial_sO3 / Fringe_Km_OR5_6) * Fringe_Km_OR5_6)
117. medial_reOR5_7: medial_Fa;Notch_:8/GNb3Fa;Notch_:9/Fa;Notch_:12 => medial_GNb3Fa;Notch_:8/GNb3Fa;Notch_:9/Fa;Notch_:12
   modifier: medial_Fringe (raises the rate)
   rate = Fringe_kf_OR5_7 * s1_medial_Fringe * s1_medial_sO16 / ((1 + s1_cis_sO3 / Fringe_Km_OR5_7 + s1_medial_sO3 / Fringe_Km_OR5_7) * Fringe_Km_OR5_7)
118. trans_reOR0_0: trans_;Notch_:8/;Notch_:9/;Notch_:12 => trans_;Notch_:8/Fa;Notch_:9/;Notch_:12
   modifier: trans_OFUT1 (raises the rate)
   rate = OFUT1_kf_OR0_0 * s1_trans_OFUT1 * s1_trans_sO0 / ((1 + s1_cis_sO0 / OFUT1_Km_OR0_0 + s1_medial_sO0 / OFUT1_Km_OR0_0 + s1_trans_sO0 / OFUT1_Km_OR0_0) * OFUT1_Km_OR0_0)
119. trans_reOR0_1: trans_;Notch_:8/;Notch_:9/Fa;Notch_:12 => trans_;Notch_:8/Fa;Notch_:9/Fa;Notch_:12
   modifier: trans_OFUT1 (raises the rate)
   rate = OFUT1_kf_OR0_1 * s1_trans_OFUT1 * s1_trans_sO1 / ((1 + s1_cis_sO0 / OFUT1_Km_OR0_1 + s1_medial_sO0 / OFUT1_Km_OR0_1 + s1_trans_sO0 / OFUT1_Km_OR0_1) * OFUT1_Km_OR0_1)
120. trans_reOR0_2: trans_;Notch_:8/;Notch_:9/GNb3Fa;Notch_:12 => trans_;Notch_:8/Fa;Notch_:9/GNb3Fa;Notch_:12
   modifier: trans_OFUT1 (raises the rate)
   rate = OFUT1_kf_OR0_2 * s1_trans_OFUT1 * s1_trans_sO2 / ((1 + s1_cis_sO0 / OFUT1_Km_OR0_2 + s1_medial_sO0 / OFUT1_Km_OR0_2 + s1_trans_sO0 / OFUT1_Km_OR0_2) * OFUT1_Km_OR0_2)
121. trans_reOR0_3: trans_Fa;Notch_:8/;Notch_:9/;Notch_:12 => trans_Fa;Notch_:8/Fa;Notch_:9/;Notch_:12
   modifier: trans_OFUT1 (raises the rate)
   rate = OFUT1_kf_OR0_3 * s1_trans_OFUT1 * s1_trans_sO9 / ((1 + s1_cis_sO0 / OFUT1_Km_OR0_3 + s1_medial_sO0 / OFUT1_Km_OR0_3 + s1_trans_sO0 / OFUT1_Km_OR0_3) * OFUT1_Km_OR0_3)
122. trans_reOR0_4: trans_Fa;Notch_:8/;Notch_:9/Fa;Notch_:12 => trans_Fa;Notch_:8/Fa;Notch_:9/Fa;Notch_:12
   modifier: trans_OFUT1 (raises the rate)
   rate = OFUT1_kf_OR0_4 * s1_trans_OFUT1 * s1_trans_sO10 / ((1 + s1_cis_sO0 / OFUT1_Km_OR0_4 + s1_medial_sO0 / OFUT1_Km_OR0_4 + s1_trans_sO0 / OFUT1_Km_OR0_4) * OFUT1_Km_OR0_4)
123. trans_reOR0_5: trans_Fa;Notch_:8/;Notch_:9/GNb3Fa;Notch_:12 => trans_Fa;Notch_:8/Fa;Notch_:9/GNb3Fa;Notch_:12
   modifier: trans_OFUT1 (raises the rate)
   rate = OFUT1_kf_OR0_5 * s1_trans_OFUT1 * s1_trans_sO11 / ((1 + s1_cis_sO0 / OFUT1_Km_OR0_5 + s1_medial_sO0 / OFUT1_Km_OR0_5 + s1_trans_sO0 / OFUT1_Km_OR0_5) * OFUT1_Km_OR0_5)
124. trans_reOR0_6: trans_GNb3Fa;Notch_:8/;Notch_:9/;Notch_:12 => trans_GNb3Fa;Notch_:8/Fa;Notch_:9/;Notch_:12
   modifier: trans_OFUT1 (raises the rate)
   rate = OFUT1_kf_OR0_6 * s1_trans_OFUT1 * s1_trans_sO18 / ((1 + s1_cis_sO0 / OFUT1_Km_OR0_6 + s1_medial_sO0 / OFUT1_Km_OR0_6 + s1_trans_sO0 / OFUT1_Km_OR0_6) * OFUT1_Km_OR0_6)
125. trans_reOR0_7: trans_GNb3Fa;Notch_:8/;Notch_:9/Fa;Notch_:12 => trans_GNb3Fa;Notch_:8/Fa;Notch_:9/Fa;Notch_:12
   modifier: trans_OFUT1 (raises the rate)
   rate = OFUT1_kf_OR0_7 * s1_trans_OFUT1 * s1_trans_sO19 / ((1 + s1_cis_sO0 / OFUT1_Km_OR0_7 + s1_medial_sO0 / OFUT1_Km_OR0_7 + s1_trans_sO0 / OFUT1_Km_OR0_7) * OFUT1_Km_OR0_7)